protein-Npi-phosphohistidine---D-glucosaminate phosphotransferase
EC 2.7.1.203
Class: Transferases > Transferring phosphorus-containing groups > Phosphotransferases with an alcohol group as acceptor
Systematic name: protein-Npi-phospho-L-histidine:2-amino-2-deoxy-D-gluconate Npi-phosphotransferase
Also called: dgaABCD (gene names); 2-amino-2-deoxy-D-gluconate PTS permease

## Reaction
  [protein]-Npi-phospho-L-histidine + 2-amino-2-deoxy-D-gluconate[side 1] = [protein]-L-histidine + 2-amino-2-deoxy-D-gluconate 6-phosphate[side 2]

## Reactions in KEGG
  2-Amino-2-deoxy-D-gluconate + Protein N(pi)-phospho-L-histidine <=> D-Glucosaminate-6-phosphate + Protein histidine (R10407)

## Substrates
  [protein]-Npi-phospho-L-histidine; 2-amino-2-deoxy-D-gluconate[side 1]

## Products
  [protein]-L-histidine; 2-amino-2-deoxy-D-gluconate 6-phosphate[side 2]

## Pathways
  Pentose phosphate pathway (map00030)
  Microbial metabolism in diverse environments (map01120)

## Comment
  This enzyme is a component (known as enzyme II) of a phosphoenolpyruvate (PEP)-dependent, sugar transporting phosphotransferase system (PTS). The system, which is found only in prokaryotes, simultaneously transports its substrate from the periplasm or extracellular space into the cytoplasm and phosphorylates it. The phosphate donor, which is shared among the different systems, is a phospho-carrier protein of low molecular mass that has been phosphorylated by EC 2.7.3.9 (phosphoenolpyruvate---protein phosphotransferase). Enzyme II, on the other hand, is specific for a particular substrate, although in some cases alternative substrates can be transported with lower efficiency. The reaction involves a successive transfer of the phosphate group to several amino acids within the enzyme before the final transfer to the substrate.

## Orthologs
  D-glucosaminate PTS system EIIB component (dgaB, K17465)
  D-glucosaminate PTS system EIIA component (dgaA, K17464)

## History
  EC 2.7.1.203 created 1972 as EC 2.7.1.69, part transferred 2016 to EC 2.7.1.203

## References
  Miller KA et al. Salmonella utilizes D-glucosaminate via a mannose family phosphotransferase system permease and associated enzymes. J Bacteriol 195:4057-66 (2013) PMID:23836865
